A compound

[Properties]
  Formula: C11H13ClO2S
  Exact mass: 244.0325
  Mol weight: 244.7377

[Classification]
  Pesticides > Pesticides > Herbicides > Phenoxy herbicides

This compound is MCPA-thioethyl.
KEGG compound C18741

[Cross-references]
  CAS: 25319-90-8
  PubChem: 124489415
  ChEBI: 81929
